LPS lipid A biosynthesis in Anaeromyxobacter dehalogenans (strain ATCC BAA-258 / DSM 21875 / 2CP-1)

Class: Bacterial outer membrane biogenesis

Member: Bifunctional protein GlmU, gene glmU (A2cp1_4101), UniProt B8J9N1, EC 2.7.7.23, 2.3.1.157
  alpha-D-glucosamine 1-phosphate + acetyl-CoA = N-acetyl-alpha-D-glucosamine 1-phosphate + CoA + H(+) [RHEA:13725]
  N-acetyl-alpha-D-glucosamine 1-phosphate + UTP + H(+) = UDP-N-acetyl-alpha-D-glucosamine + diphosphate [RHEA:13509]
  Cofactors: Mg(2+)
  Location: Cytoplasm
  Evidence for the pathway: by sequence model
Member: Lipid-A-disaccharide synthase, gene lpxB (A2cp1_2806), UniProt B8JE78, EC 2.4.1.182
  a lipid X + a UDP-2-N,3-O-bis[(3R)-3-hydroxyacyl]-alpha-D-glucosamine = a lipid A disaccharide + UDP + H(+) [RHEA:67828]
  Function: Condensation of UDP-2,3-diacylglucosamine and 2,3-diacylglucosamine-1-phosphate to form lipid A disaccharide, a precursor of lipid A, a phosphorylated glycolipid that anchors the lipopolysaccharide to the outer membrane of the cell.
  Evidence for the pathway: by sequence model
Member: UDP-3-O-acylglucosamine N-acyltransferase, gene lpxD (A2cp1_1211), UniProt B8JFW7, EC 2.3.1.191
  a UDP-3-O-[(3R)-3-hydroxyacyl]-alpha-D-glucosamine + a (3R)-hydroxyacyl-[ACP] = a UDP-2-N,3-O-bis[(3R)-3-hydroxyacyl]-alpha-D-glucosamine + holo-[ACP] + H(+) [RHEA:53836]
  Evidence for the pathway: by sequence model
